GBP3 (guanylate binding protein 3)
Signalling relations curated in SPIKE. Organism: Homo sapiens.

Interacts with: SPANXB1 [PMID 19665976]; RTN4 (IP) [PMID 19665976]